Cytosolic sensors of pathogen-associated DNA

Organism: Homo sapiens
Source: Reactome R-HSA-1834949; GO: positive regulation of type I interferon production (GO:0032481)

Parent pathway: Innate Immune System
Child pathways:
- Regulation of innate immune responses to cytosolic DNA
- STING mediated induction of host immune responses
- LRR FLII-interacting protein 1 (LRRFIP1) activates type I IFN production
- ZBP1(DAI) mediated induction of type I IFNs
- DEx/H-box helicases activate type I IFN and inflammatory cytokines production

Presence of pathogen-associated DNA in cytosol induces type I IFN production. Several intracellular receptors have been implicated to some degree. These include DNA-dependent activator of interferon (IFN)-regulatory factors (DAI) (also called Z-DNA-binding protein 1, ZBP1), absent in melanoma 2 (AIM2), RNA polymerase III (Pol III), IFN-inducible protein IFI16, leucine-rich repeat flightless interacting protein-1 (LRRFIP1), DEAH-box helicases (DHX9 and DHX36), DEAD-box helicase DDX41, meiotic recombination 11 homolog A (MRE11), DNA-dependent protein kinase (DNA-PK), cyclic GMP-AMP synthase (cGAS) and stimulator of interferon genes (STING).
Detection of cytosolic DNA requires multiple and possibly redundant sensors leading to activation of the transcription factor NF-kappaB and TBK1-mediated phosphorylation of the transcription factor IRF3. Cytosolic DNA also activates caspase-1-dependent maturation of the pro-inflammatory cytokines interleukin IL-1beta and IL-18. This pathway is mediated by AIM2.
Evidence (PubMed): 21533068, 23706668, 23706667

Steps (the source gives no order):

Step 1: MRE11 binds cytosolic DNA
DNA damage sensor, meiotic recombination 11 homolog A (MRE11) has been shown to function as a cytosolic sensor of dsDNA. The observations that MRE11 mediates recognition of dsDNA rather than pathogens suggest that the biological significance of MRE11-mediated intracellular DNA recognition is to respond to damaged host cells, rather than defense against foreign pathogens (Kondo T et al. 2013). Cells with a mutation of MRE11 gene derived from a patient with ataxia-telangiectasia-like disorder, and cells in which Mre11 was knocked down, had defects in dsDNA-induced type I IFN production (Kondo T et al. 2013).
Reaction: MRE11A + dsDNA => MRE11:dsDNA
Compartment: cytosol
Where:
  dsDNA = deoxyribonucleic acid
  MRE11:dsDNA = complex of MRE11A, dsDNA
Evidence (PubMed): 23388631

Step 2: RNA polymerase III transcribes microbial dsDNA to dsRNA
RNA polymerase III (POL III) was reported to sense and transcribe cytosolic AT-rich dsDNA into 5'-triphosphate poly(A-U) RNA in human and mouse cells. This dsRNA ligand in turn activated retinoic acid-inducible gene I (RIG-I) leading to production of type I interferon and activation of the transcription factor NF-kappaB (Chiu YH et al. 2009, Ablasser A et al. 2009). Knockdown of POL III expression by siRNA or inhibition of its enzymatic activity by specific chemical inhibitor ML-60218 prevented IFN beta induction in HEK293 cells stimulated with DNA viruses or poly(dA-dT) (Chiu YH et al. 2009, Ablasser A et al. 2009). Moreover, Pol-III inhibition blocked interferon induction by intracellular Legionella pneumophila bacteria [Chiu YH et al 2009].
This project represents cytosolic RNA polymerase III as a complex comprising 17 subunits, although the precise biochemical composition of the cytosolic holoenzyme complex which specifically recognizes AT-rich DNA is not yet known.
Reaction: Pol-III ligands => 5'-ppp-AU-rich dsRNA
Compartment: cytosol
Catalyst: RNA Polymerase III Holoenzyme, DNA-directed RNA polymerase activity (EC 2.7.7.6)
Where:
  Pol-III ligands = any of HSV1 dsDNA, EBV dsDNA, L.pneumophila dsDNA
  RNA Polymerase III Holoenzyme = complex of POLR1D, POLR2E, POLR2L, HsRPC6:HsRPC3:HsRPC7, POLR3K, POLR2K, HsRPC8:HsRPC9, HsRPC4:HsRPC5, POLR2H, POLR2F, POLR1C, POLR3B, POLR3A
  HsRPC6:HsRPC3:HsRPC7 = complex of POLR3C, POLR3F, RPC7/RPC7-like
  RPC7/RPC7-like = any of POLR3G, POLR3GL
  HsRPC8:HsRPC9 = complex of POLR3H, CRCP
  HsRPC4:HsRPC5 = complex of POLR3D, POLR3E
Evidence (PubMed): 19631370, 19609254
Leads on, in another pathway, to: dsRNA binds to RIG-I (in DDX58/IFIH1-mediated induction of interferon-alpha/beta)

Step 3: AIM2 binds dsDNA
AIM2 binds to cytosolic dsDNA via its C-terminal HIN domain. The source of the dsDNA can be can be viral, bacterial or derived from the host (Hornung et al. 2009, Muruve et al. 2008). Multiple AIM2 molecules may bind the same dsDNA (Fernandes-Alnemri et al. 2008).
Reaction: AIM2 + dsDNA => dsDNA:AIM2
Compartment: cytosol
Where:
  dsDNA:AIM2 = complex of AIM2, dsDNA
Evidence (PubMed): 19158679, 19158676, 18288107, 19158675
Leads on, in another pathway, to: AIM2 oligomerizes (in The AIM2 inflammasome)

Step 4: DNA-PK binds microbial dsDNA
DNA-dependent serine/threonine protein kinase DNA-PK is a DNA damage sensor, which is composed of a large catalytic subunit DNA-PKcs and a heterodimer of Ku70 & Ku80 subunits. DNA-PK was found both in the nucleus and in the cytosol (Lucero H et al. 2003). While in the nucleus DNA-PK is critical for the repair of double-stranded DNA breaks during the lymphocyte development, in the cytosol it can also bind DNA fragments to transmit stress signals (Dip R & Naegeli H 2005; Yotsumoto S et al. 2008; Dragoi AM et al. 2004; Ferguson BJ et al. 2012).
This Reactome event presents DNA-PK as a holoenzyme, however it remains unclear whether all DNA-PK subunits are critical for exogenous DNA recognition, whether they function as a DNA-PK complex or each subunit acts independently in certain circumstances (Zhang X et al. 2011; Ferguson BJ et al. 2012).
Studies involving different human and mouse cell lines yielded variable results regarding to DNA-PK signaling functions. The catalytic subunit DNA-PKcs has been shown to associate with Akt upon CpG-OND-stimulation triggering transient nuclear translocation of Akt in mouse bone marrow-derived macrophages (BMDMs)(Dragoi AM et al. 2004). DNA-PKcs has been also reported to induce ERK activation and production of anti-inflammatory cytokine IL-10 in CpG-ODN-stimulated mouse monocyte/macrophage cell line RAW264.7, while production of pro-inflammatory cytokine IL-12 was negatively regulated (Yotsumoto S et al. 2008). In addition, endosomal translocation of CpG-ODN was found to regulate DNA-PKcs-mediated responses to CpG-OND (Yotsumoto S et al. 2008; Hazeki K et al. 2011). Moreover, DNA-PK subunits have been implicated in IFN regulatory factor (IRF)-dependent innate immune responses. Ku-70 was shown to induce production of type III IFN (IFN -lamda 1) in human embryonic kidney HEK293 cells transfected with DNA. The Ku70-mediated IFN-lamda 1 activation required a longer size of DNA (>500 bp DNA) (Zhang X et al. 2011). Whether DNA-PK mediates activation of IFN-beta production is debatable. Ku70- or DNA-PKcs-deficient mouse bone marrow-derived macrophages cells mounted an identical IFN-beta response when compared to their wild-type controls (Stetson DB & Medzhitov R 2006). However, the other group demonstrated that DNA-PK induced IRF3-dependent production of IFN-beta in DNA-stimulated mouse embryonic fibroblast(MEF) and human HEK293 cells (Ferguson BJ et al. 2012). Thus, the molecular mechanism behind DNA-PK activation by cytosolic DNA remains to be clarified.
It's interesting to note that in the nucleus DNA-PK may regulate IRF3 transcriptional activity in response to viral infection. DNA-PK was found to bind and phosphorylate IRF-3 at Thr-135 in Sendai virus (SV)-treated human endometrial adenocarcinoma HEC1B cells. DNA-PK-dependent phosphorylation at Thr-135 is thought to retain transcriptionally active IRF-3 in the nucleus (Karpova AY et al. 2002).
Reaction: Ku70:Ku80 heterodimer + PRKDC + DNA-PK ligands => DNA-PK:microbial dsDNA
Compartment: cytosol
Where:
  Ku70:Ku80 heterodimer = complex of XRCC6, XRCC5
  DNA-PK ligands = any of HBV dsDNA, VV dsDNA
  DNA-PK:microbial dsDNA = complex of Ku70:Ku80 heterodimer, PRKDC, DNA-PK ligands
Evidence (PubMed): 16413926, 21398614, 12672807, 15857885, 18178819, 11867762, 22053215, 15678105, 23251783

Members (sub-pathways included) (64): AIM2, CGAS, CHUK, CRCP, CREBBP, CTNNB1, DDX41, DHX36, DHX9, DTX4, EP300, IFI16, IKBKB, IKBKG, IRF3, IRF7, LRRFIP1, MRE11, MYD88, NFKB1, NFKB2, NFKBIA, NFKBIB, NKIRAS1, NKIRAS2, NLRC3, NLRP4, POLR1C, POLR1D, POLR2E, POLR2F, POLR2H, POLR2K, POLR2L, POLR3A, POLR3B, POLR3C, POLR3D, POLR3E, POLR3F, POLR3G, POLR3GL, POLR3H, POLR3K, PRKDC, RELA, RIPK1, RIPK3, RPS27A, STAT6, STING1, TBK1, TICAM1, TLR3, TREX1, TRIM21, TRIM32, TRIM56, UBA52, UBB, UBC, XRCC5, XRCC6, ZBP1